MNXR198061: taxusin,NADPH:oxygen 7-oxidoreductase

Reaction: H(+) (MNXM1) + taxusin (MNXM5939) + O2 (MNXM735438) + NADPH (MNXM738702) = 7beta-hydroxytaxusin (MNXM5583) + NADP(+) (MNXM5) + H2O (WATER)
Mass and charge balanced.
EC numbers: 1.14.13.147 (Transferred entry: 1.14.14.182)

The same reaction in each source database:
- ModelSEED rxn16709 (taxusin,NADPH:oxygen 7-oxidoreductase; R09868; taxoid 7beta-hydroxylase): NADPH + O2 + H+ + Taxusin = H2O + NADP + 7beta-Hydroxytaxusin
